Pathway: alpha-ribazole biosynthesis
Organism: Shigella flexneri

Class: Nucleoside biosynthesis

Sub-pathway: alpha-ribazole from 5,6-dimethylbenzimidazole
Step 1 of 2: Nicotinate-nucleotide--dimethylbenzimidazole phosphoribosyltransferase, gene cobT (SF2059), UniProt Q83R14, EC 2.4.2.21
  5,6-dimethylbenzimidazole + nicotinate beta-D-ribonucleotide = alpha-ribazole 5'-phosphate + nicotinate + H(+) [RHEA:11196]
  Function: Catalyzes the synthesis of alpha-ribazole-5'-phosphate from nicotinate mononucleotide (NAMN) and 5,6-dimethylbenzimidazole (DMB).
  Evidence for the pathway: by sequence model
